MNXR159149: Lecithin-Cholesterol Acyltransferase, Formation of 1-Eicosatrienoylglycerophosphocholine (Delta 11, 14, 17)

Reaction: Cholesterol ester (from FULLR2) + 1-Eicosatrienoylglycerophosphocholine (Delta 11, 14, 17) = cholesterol + phosphatidylcholine(1+)
Not balanced or not checked.

The same reaction in each source database:
- BiGG LCAT6e (Lecithin-Cholesterol Acyltransferase, Formation of 1-Eicosatrienoylglycerophosphocholine (Delta 11, 14, 17)): Cholesterol ester (from FULLR2) + 1-Eicosatrienoylglycerophosphocholine (Delta 11, 14, 17) = Chsterol c + Phosphatidylcholine (homo sapiens)
